# PlexB
Organism: Drosophila melanogaster
Protein name: Plexin-B

Ligands in cell-cell communication lists:
1. Sema2a (Semaphorin-2A): listed by FlyPhoneDB, FlyPhoneDB2; other; high rank; annotation
2. Sema2b: listed by FlyPhoneDB, FlyPhoneDB2; other; high rank; annotation
3. BthD (Selenoprotein BthD): listed by FlyPhoneDB2; other; low rank; prediction
4. PGRP-SC2 (Peptidoglycan-recognition protein SC2): listed by FlyPhoneDB2; other; low rank; prediction
5. Sema1a (Semaphorin-1A): listed by FlyPhoneDB2; other; moderate rank; prediction
6. Sema1b: listed by FlyPhoneDB2; other; moderate rank; prediction
7. Sema5c (Semaphorin 5c): listed by FlyPhoneDB2; other; moderate rank; prediction
8. lbk: listed by FlyPhoneDB2; other; moderate rank; prediction